SNHG6 (Homo sapiens): relations recorded in Comparative Toxicogenomics Database
This database curates links between chemicals and genes. Its gene-to-gene pairs are inferred by rule, often only because both genes are linked to the same chemical, so the cited papers may not show a direct effect.

SNHG6 has its expression controlled by NAT10 [PMID 35877022].
SNHG6 has its state changed by AQP7 [PMID 11972053, 32406909]; AQP9 [PMID 11972053, 19341753, 32406909]; AS3MT [PMID 28537708, 32406909]; CTSL [PMID 23968587, 32406909]; GSTO1 [PMID 16930657, 32406909]; PNP [PMID 12928150, 19248796, 32406909]; SLCO1B1 [PMID 16479312, 32406909].
SNHG6 is affected by 17beta-estradiol [PMID 23019147]; Lactic Acid [PMID 30851411]; N,N-diethyl-m-toluamide [PMID 28991164]; aflatoxin B1 [PMID 27153756]; aristolochic acid A [PMID 33212167]; arsenite(3-) [PMID 32406909]; benzo[a]pyrene [PMID 27901495]; bisphenol A [PMID 31601247]; chloropicrin [PMID 26352163]; cisplatin [PMID 27392435]; cyclosporin A [PMID 20106945, 27989131]; dicrotophos [PMID 28302478]; doxorubicin [PMID 29803840]; fipronil [PMID 28991164]; fulvestrant [PMID 31601247]; isobutanol [PMID 29432896]; methyl methanesulfonate [PMID 23649840]; methylparaben [PMID 31745603]; propofol [PMID 35238236]; testosterone [PMID 33359661]; tunicamycin [PMID 29453283]; valproic acid [PMID 23179753, 25192806, 25979313, 27188386, 28001369].
SNHG6 is in a complex with G3BP1.